2,3-dimethoxy-1,4-naphthoquinone
Sus scrofa, Comparative Toxicogenomics Database, MeSH C063002

2,3-dimethoxy-1,4-naphthoquinone results in decreased activity of protein:
- TPO (PMID 11815678)

Interactions in context:
- 2,3-dimethoxy-1,4-naphthoquinone inhibits the reaction [S-Nitrosoglutathione results in increased expression of HIF1A protein] (PMID 11514583)
- 2,3-dimethoxy-1,4-naphthoquinone inhibits the reaction [TNF protein results in increased expression of HIF1A protein] (PMID 11514583)
